EC 2.4.1.333: 1,2-beta-oligoglucan phosphorylase

Reaction catalysed:
- [(1->2)-beta-D-glucosyl](n) + phosphate = [(1->2)-beta-D-glucosyl](n-1) + alpha-D-glucose 1-phosphate
Comments:
- The enzyme has been isolated from the bacterium Listeria innocua.
- It catalyzes the reversible phosphorolysis of beta-(1->2)-D-glucans.
- The minimum length of the substrate for the phosphorolytic reaction is 3 D-glucose units.
- In the synthetic reaction starting from sophorose and alpha-D-glucose 1-phosphate the average polymerisation degree is 39.
Class: Transferases (EC 2.-.-.-) > Glycosyltransferases (EC 2.4.-.-) > Hexosyltransferases (EC 2.4.1.-)
Rhea reactions: [(1->2)-beta-D-glucosyl](n) + phosphate = [(1->2)-beta-D-glucosyl](n-1) + alpha-D-glucose 1-phosphate (RHEA:47684)

Swiss-Prot proteins (1 in 1 organisms):
- Listeria innocua serovar 6a (strain ATCC BAA-680 / CLIP 11262): lin1839 (Q92AT0)
